Organism: Campylobacter lari (strain RM2100 / D67 / ATCC BAA-1060)

Sub-pathway: AMP from IMP
Step 1 of 2: Adenylosuccinate synthetase, gene purA (Cla_0368), UniProt B9KF91, EC 6.3.4.4
  IMP + L-aspartate + GTP = N(6)-(1,2-dicarboxyethyl)-AMP + GDP + phosphate + 2 H(+) [RHEA:15753]
  Cofactors: Mg(2+)
  Location: Cytoplasm
  Function: Plays an important role in the de novo pathway of purine nucleotide biosynthesis. Catalyzes the first committed step in the biosynthesis of AMP from IMP.
  Evidence for the pathway: by sequence model

Pathway: AMP biosynthesis via de novo pathway (purine metabolism) in Campylobacter lari (strain RM2100 / D67 / ATCC BAA-1060).
